NRN1L: pathway-derived functional interactions
Reactome functional interaction network. Organism: Homo sapiens.

NRN1L is acted on by [catalysis] GPLD1.